Isobutyrate (cpd01711) in ModelSEED biochemistry

formula C4H7O2, charge -1, mass 87.0; SMILES CC(C)C(=O)[O-]; InChIKey KQNPFQTWMSNSAP-UHFFFAOYSA-M

Synonyms: 2-Methylpropanoate; 2-Methylpropanoic acid; 2-methylpropanoate; 2-methylpropanoic acid; 2-methylpropanoic acid, ion(1-); 2-methylpropionate; 2-methylpropionic acid; Dimethylacetic acid

KEGG C02632; MetaCyc ISOBUTYRATE; ChEBI 48944; BiGG ibt

Formed in:
- H2O + 2-Hydroxy-6-oxo-7-methylocta-2,4-dienoate => H+ + Oxopent-4-enoate + Isobutyrate (rxn03665, EC 3.7.1.-)
- H2O + 2-Hydroxy-6-oxo-7-methylocta-2,4-dienoate => H+ + Isobutyrate + 2-keto-4-pentenoate (rxn24185, EC 3.7.1.-)
- H2O + beta-Ketoisocaproate => Acetate + H+ + Isobutyrate (rxn24381)
- H2O + 2-Hydroxy-6-oxo-7-methylocta-2,4-dienoate => H+ + Isobutyrate + (2Z)-2-hydroxypenta-2,4-dienoate (rxn44939)
- H2O + Isobutyryl-CoA => CoA + H+ + Isobutyrate (rxn51250)
- H2O + 7-Methyl-2-hydroxy-6-oxoocta-2,4-dienoate => H+ + Oxopent-4-enoate + Isobutyrate (rxn51563)
- H2O + molnupiravir <=> H+ + Isobutyrate + N4-hydroxycytidine (rxn59710)
Consumed in:
- ATP + Isobutyrate <=> ADP + 2-Methylpropionyl phosphate (rxn02812, EC 2.7.2.14)
- ATP + CoA + Isobutyrate <=> PPi + AMP + Isobutyryl-CoA (rxn43693)